Pathway: osmoregulated periplasmic glucan (OPG) biosynthesis
Organism: Xanthomonas euvesicatoria

Class: Glycan metabolism

Member: Glucans biosynthesis glucosyltransferase H, gene opgH, UniProt Q83Z42, EC 2.4.1.-
  Location: Cell inner membrane; Multi-pass membrane protein
  Function: Involved in the biosynthesis of osmoregulated periplasmic glucans (OPGs).
